Curated chemical-gene interactions, Comparative Toxicogenomics Database (part 1 of 3)
Organism: Rattus norvegicus

The compound results in increased expression of mRNA:
- Gadd45a, Nppb, Pfkfb1, Prkcb, Tp53, Trim3, Ugdh (PMID 18539377)
- Cyp1a2, Cyp2b1, Cyp2b2, Gstp1, Gstt1 (PMID 15110098)
- Cyp1a1 (PMID 14987951)

The compound results in increased activity of protein:
- Casp3, Casp8, Casp9 (PMID 26748015)
- Cyp1a1 (PMID 14987951)

The compound results in increased expression of protein:
- Cyp1a2, Cyp2b1, Cyp2b2 (PMID 15110098)
- Cyp1a1 (PMID 10103034)

The compound affects the expression of mRNA:
- Chmp5, Oxct1, Taf9b (PMID 18539377)

The compound results in decreased expression of mRNA:
- Alb (PMID 18539377)

Interactions in context:
- [azoxystrobin co-treated with 2-chloro-N-(4-chlorobiphenyl-2-yl)nicotinamide co-treated with Chlorpyrifos co-treated with Glyphosate co-treated with imidacloprid co-treated with the compound] results in increased methylation of 1700012B07RIKL gene (PMID 33854195)
- [azoxystrobin co-treated with 2-chloro-N-(4-chlorobiphenyl-2-yl)nicotinamide co-treated with Chlorpyrifos co-treated with Glyphosate co-treated with imidacloprid co-treated with the compound] results in increased methylation of ACOT2 gene (PMID 33854195)
- [azoxystrobin co-treated with 2-chloro-N-(4-chlorobiphenyl-2-yl)nicotinamide co-treated with Chlorpyrifos co-treated with Glyphosate co-treated with imidacloprid co-treated with the compound] results in decreased expression of ACOT4 mRNA (PMID 33854195)
- [azoxystrobin co-treated with 2-chloro-N-(4-chlorobiphenyl-2-yl)nicotinamide co-treated with Chlorpyrifos co-treated with Glyphosate co-treated with imidacloprid co-treated with the compound] results in decreased expression of ACY1 mRNA (PMID 33854195)
- [azoxystrobin co-treated with 2-chloro-N-(4-chlorobiphenyl-2-yl)nicotinamide co-treated with Chlorpyrifos co-treated with Glyphosate co-treated with imidacloprid co-treated with the compound] results in increased methylation of ADAM15 gene (PMID 33854195)
- [azoxystrobin co-treated with 2-chloro-N-(4-chlorobiphenyl-2-yl)nicotinamide co-treated with Chlorpyrifos co-treated with Glyphosate co-treated with imidacloprid co-treated with the compound] results in increased methylation of ADAMTSL3 gene (PMID 33854195)
- [azoxystrobin co-treated with 2-chloro-N-(4-chlorobiphenyl-2-yl)nicotinamide co-treated with Chlorpyrifos co-treated with Glyphosate co-treated with imidacloprid co-treated with the compound] results in increased expression of ADCY6 mRNA (PMID 33854195)
- [azoxystrobin co-treated with 2-chloro-N-(4-chlorobiphenyl-2-yl)nicotinamide co-treated with Chlorpyrifos co-treated with Glyphosate co-treated with imidacloprid co-treated with the compound] results in decreased expression of ADRM1 mRNA (PMID 33854195)
- [azoxystrobin co-treated with 2-chloro-N-(4-chlorobiphenyl-2-yl)nicotinamide co-treated with Chlorpyrifos co-treated with Glyphosate co-treated with imidacloprid co-treated with the compound] results in decreased expression of AFP mRNA (PMID 33854195)
- [azoxystrobin co-treated with 2-chloro-N-(4-chlorobiphenyl-2-yl)nicotinamide co-treated with Chlorpyrifos co-treated with Glyphosate co-treated with imidacloprid co-treated with the compound] results in decreased expression of AGT mRNA (PMID 33854195)
- [azoxystrobin co-treated with 2-chloro-N-(4-chlorobiphenyl-2-yl)nicotinamide co-treated with Chlorpyrifos co-treated with Glyphosate co-treated with imidacloprid co-treated with the compound] results in decreased methylation of AIG1 gene (PMID 33854195)
- [azoxystrobin co-treated with 2-chloro-N-(4-chlorobiphenyl-2-yl)nicotinamide co-treated with Chlorpyrifos co-treated with Glyphosate co-treated with imidacloprid co-treated with the compound] results in increased expression of AKAP8 mRNA (PMID 33854195)
- [azoxystrobin co-treated with 2-chloro-N-(4-chlorobiphenyl-2-yl)nicotinamide co-treated with Chlorpyrifos co-treated with Glyphosate co-treated with imidacloprid co-treated with the compound] results in increased expression of AKAP8L mRNA (PMID 33854195)
- [azoxystrobin co-treated with 2-chloro-N-(4-chlorobiphenyl-2-yl)nicotinamide co-treated with Chlorpyrifos co-treated with Glyphosate co-treated with imidacloprid co-treated with the compound] results in decreased expression of ALDH9A1 mRNA (PMID 33854195)
- [azoxystrobin co-treated with 2-chloro-N-(4-chlorobiphenyl-2-yl)nicotinamide co-treated with Chlorpyrifos co-treated with Glyphosate co-treated with imidacloprid co-treated with the compound] results in decreased expression of ALG2 mRNA (PMID 33854195)
- [azoxystrobin co-treated with 2-chloro-N-(4-chlorobiphenyl-2-yl)nicotinamide co-treated with Chlorpyrifos co-treated with Glyphosate co-treated with imidacloprid co-treated with the compound] results in decreased expression of ANGPTL4 mRNA (PMID 33854195)
- [azoxystrobin co-treated with 2-chloro-N-(4-chlorobiphenyl-2-yl)nicotinamide co-treated with Chlorpyrifos co-treated with Glyphosate co-treated with imidacloprid co-treated with the compound] results in increased expression of ANKS3 mRNA (PMID 33854195)
- [azoxystrobin co-treated with 2-chloro-N-(4-chlorobiphenyl-2-yl)nicotinamide co-treated with Chlorpyrifos co-treated with Glyphosate co-treated with imidacloprid co-treated with the compound] results in decreased expression of ANXA11 mRNA (PMID 33854195)
- [azoxystrobin co-treated with 2-chloro-N-(4-chlorobiphenyl-2-yl)nicotinamide co-treated with Chlorpyrifos co-treated with Glyphosate co-treated with imidacloprid co-treated with the compound] results in increased expression of APLF mRNA (PMID 33854195)
- [azoxystrobin co-treated with 2-chloro-N-(4-chlorobiphenyl-2-yl)nicotinamide co-treated with Chlorpyrifos co-treated with Glyphosate co-treated with imidacloprid co-treated with the compound] results in increased expression of APOF mRNA (PMID 33854195)
- [azoxystrobin co-treated with 2-chloro-N-(4-chlorobiphenyl-2-yl)nicotinamide co-treated with Chlorpyrifos co-treated with Glyphosate co-treated with imidacloprid co-treated with the compound] results in increased expression of ARF2 mRNA (PMID 33854195)
- [azoxystrobin co-treated with 2-chloro-N-(4-chlorobiphenyl-2-yl)nicotinamide co-treated with Chlorpyrifos co-treated with Glyphosate co-treated with imidacloprid co-treated with the compound] results in decreased methylation of ARPC1A gene (PMID 33854195)
- [azoxystrobin co-treated with 2-chloro-N-(4-chlorobiphenyl-2-yl)nicotinamide co-treated with Chlorpyrifos co-treated with Glyphosate co-treated with imidacloprid co-treated with the compound] results in increased expression of ASB7 mRNA (PMID 33854195)
- [azoxystrobin co-treated with 2-chloro-N-(4-chlorobiphenyl-2-yl)nicotinamide co-treated with Chlorpyrifos co-treated with Glyphosate co-treated with imidacloprid co-treated with the compound] results in decreased expression of ASS1 mRNA (PMID 33854195)
- [azoxystrobin co-treated with 2-chloro-N-(4-chlorobiphenyl-2-yl)nicotinamide co-treated with Chlorpyrifos co-treated with Glyphosate co-treated with imidacloprid co-treated with the compound] results in increased expression of ATOSA mRNA (PMID 33854195)
- [azoxystrobin co-treated with 2-chloro-N-(4-chlorobiphenyl-2-yl)nicotinamide co-treated with Chlorpyrifos co-treated with Glyphosate co-treated with imidacloprid co-treated with the compound] results in decreased expression of ATP5MC1 mRNA (PMID 33854195)
- [azoxystrobin co-treated with 2-chloro-N-(4-chlorobiphenyl-2-yl)nicotinamide co-treated with Chlorpyrifos co-treated with Glyphosate co-treated with imidacloprid co-treated with the compound] results in decreased expression of ATP6V0D1 mRNA (PMID 33854195)
- [azoxystrobin co-treated with 2-chloro-N-(4-chlorobiphenyl-2-yl)nicotinamide co-treated with Chlorpyrifos co-treated with Glyphosate co-treated with imidacloprid co-treated with the compound] results in decreased expression of BAG3 mRNA (PMID 33854195)
- [azoxystrobin co-treated with 2-chloro-N-(4-chlorobiphenyl-2-yl)nicotinamide co-treated with Chlorpyrifos co-treated with Glyphosate co-treated with imidacloprid co-treated with the compound] results in decreased expression of BANP mRNA (PMID 33854195)
- [azoxystrobin co-treated with 2-chloro-N-(4-chlorobiphenyl-2-yl)nicotinamide co-treated with Chlorpyrifos co-treated with Glyphosate co-treated with imidacloprid co-treated with the compound] results in increased expression of BCL9 mRNA (PMID 33854195)
- [azoxystrobin co-treated with 2-chloro-N-(4-chlorobiphenyl-2-yl)nicotinamide co-treated with Chlorpyrifos co-treated with Glyphosate co-treated with imidacloprid co-treated with the compound] results in decreased expression of BHMT mRNA (PMID 33854195)
- [azoxystrobin co-treated with 2-chloro-N-(4-chlorobiphenyl-2-yl)nicotinamide co-treated with Chlorpyrifos co-treated with Glyphosate co-treated with imidacloprid co-treated with the compound] results in decreased expression of C1QC mRNA (PMID 33854195)
- [azoxystrobin co-treated with 2-chloro-N-(4-chlorobiphenyl-2-yl)nicotinamide co-treated with Chlorpyrifos co-treated with Glyphosate co-treated with imidacloprid co-treated with the compound] results in increased expression of CAMK2G mRNA (PMID 33854195)
- [azoxystrobin co-treated with 2-chloro-N-(4-chlorobiphenyl-2-yl)nicotinamide co-treated with Chlorpyrifos co-treated with Glyphosate co-treated with imidacloprid co-treated with the compound] results in decreased expression of CAP1 mRNA (PMID 33854195)
- [azoxystrobin co-treated with 2-chloro-N-(4-chlorobiphenyl-2-yl)nicotinamide co-treated with Chlorpyrifos co-treated with Glyphosate co-treated with imidacloprid co-treated with the compound] results in increased expression of CAPS2 mRNA (PMID 33854195)
- [azoxystrobin co-treated with 2-chloro-N-(4-chlorobiphenyl-2-yl)nicotinamide co-treated with Chlorpyrifos co-treated with Glyphosate co-treated with imidacloprid co-treated with the compound] results in decreased expression of CBS mRNA (PMID 33854195)
- [azoxystrobin co-treated with 2-chloro-N-(4-chlorobiphenyl-2-yl)nicotinamide co-treated with Chlorpyrifos co-treated with Glyphosate co-treated with imidacloprid co-treated with the compound] results in increased expression of CCDC125 mRNA (PMID 33854195)
- [azoxystrobin co-treated with 2-chloro-N-(4-chlorobiphenyl-2-yl)nicotinamide co-treated with Chlorpyrifos co-treated with Glyphosate co-treated with imidacloprid co-treated with the compound] results in increased expression of CCNL1 mRNA (PMID 33854195)
- [azoxystrobin co-treated with 2-chloro-N-(4-chlorobiphenyl-2-yl)nicotinamide co-treated with Chlorpyrifos co-treated with Glyphosate co-treated with imidacloprid co-treated with the compound] results in decreased expression of CDKN1A mRNA (PMID 33854195)
- [azoxystrobin co-treated with 2-chloro-N-(4-chlorobiphenyl-2-yl)nicotinamide co-treated with Chlorpyrifos co-treated with Glyphosate co-treated with imidacloprid co-treated with the compound] results in decreased expression of CEBPD mRNA (PMID 33854195)
- [azoxystrobin co-treated with 2-chloro-N-(4-chlorobiphenyl-2-yl)nicotinamide co-treated with Chlorpyrifos co-treated with Glyphosate co-treated with imidacloprid co-treated with the compound] results in increased expression of CEP85 mRNA (PMID 33854195)
- [azoxystrobin co-treated with 2-chloro-N-(4-chlorobiphenyl-2-yl)nicotinamide co-treated with Chlorpyrifos co-treated with Glyphosate co-treated with imidacloprid co-treated with the compound] results in decreased expression of CERK mRNA (PMID 33854195)
- [azoxystrobin co-treated with 2-chloro-N-(4-chlorobiphenyl-2-yl)nicotinamide co-treated with Chlorpyrifos co-treated with Glyphosate co-treated with imidacloprid co-treated with the compound] results in decreased expression of CFB mRNA (PMID 33854195)
- [azoxystrobin co-treated with 2-chloro-N-(4-chlorobiphenyl-2-yl)nicotinamide co-treated with Chlorpyrifos co-treated with Glyphosate co-treated with imidacloprid co-treated with the compound] results in decreased expression of CFL1 mRNA (PMID 33854195)
- [azoxystrobin co-treated with 2-chloro-N-(4-chlorobiphenyl-2-yl)nicotinamide co-treated with Chlorpyrifos co-treated with Glyphosate co-treated with imidacloprid co-treated with the compound] results in decreased expression of CHCHD10 mRNA (PMID 33854195)
- [azoxystrobin co-treated with 2-chloro-N-(4-chlorobiphenyl-2-yl)nicotinamide co-treated with Chlorpyrifos co-treated with Glyphosate co-treated with imidacloprid co-treated with the compound] results in increased expression of CHEK2 mRNA (PMID 33854195)
- [azoxystrobin co-treated with 2-chloro-N-(4-chlorobiphenyl-2-yl)nicotinamide co-treated with Chlorpyrifos co-treated with Glyphosate co-treated with imidacloprid co-treated with the compound] results in increased expression of CIRBP mRNA (PMID 33854195)
- [azoxystrobin co-treated with 2-chloro-N-(4-chlorobiphenyl-2-yl)nicotinamide co-treated with Chlorpyrifos co-treated with Glyphosate co-treated with imidacloprid co-treated with the compound] results in increased expression of CLCF1 mRNA (PMID 33854195)
- [azoxystrobin co-treated with 2-chloro-N-(4-chlorobiphenyl-2-yl)nicotinamide co-treated with Chlorpyrifos co-treated with Glyphosate co-treated with imidacloprid co-treated with the compound] results in increased expression of CLEC2G mRNA (PMID 33854195)
- [azoxystrobin co-treated with 2-chloro-N-(4-chlorobiphenyl-2-yl)nicotinamide co-treated with Chlorpyrifos co-treated with Glyphosate co-treated with imidacloprid co-treated with the compound] results in decreased expression of CLU mRNA (PMID 33854195)
- [azoxystrobin co-treated with 2-chloro-N-(4-chlorobiphenyl-2-yl)nicotinamide co-treated with Chlorpyrifos co-treated with Glyphosate co-treated with imidacloprid co-treated with the compound] results in decreased expression of CNDP2 mRNA (PMID 33854195)
- [azoxystrobin co-treated with 2-chloro-N-(4-chlorobiphenyl-2-yl)nicotinamide co-treated with Chlorpyrifos co-treated with Glyphosate co-treated with imidacloprid co-treated with the compound] results in decreased expression of CPT2 mRNA (PMID 33854195)
- [azoxystrobin co-treated with 2-chloro-N-(4-chlorobiphenyl-2-yl)nicotinamide co-treated with Chlorpyrifos co-treated with Glyphosate co-treated with imidacloprid co-treated with the compound] results in decreased expression of CRY1 mRNA (PMID 33854195)
- [azoxystrobin co-treated with 2-chloro-N-(4-chlorobiphenyl-2-yl)nicotinamide co-treated with Chlorpyrifos co-treated with Glyphosate co-treated with imidacloprid co-treated with the compound] results in increased expression of CSPP1 mRNA (PMID 33854195)
- [azoxystrobin co-treated with 2-chloro-N-(4-chlorobiphenyl-2-yl)nicotinamide co-treated with Chlorpyrifos co-treated with Glyphosate co-treated with imidacloprid co-treated with the compound] results in increased expression of CSRNP1 mRNA (PMID 33854195)
- [azoxystrobin co-treated with 2-chloro-N-(4-chlorobiphenyl-2-yl)nicotinamide co-treated with Chlorpyrifos co-treated with Glyphosate co-treated with imidacloprid co-treated with the compound] results in decreased methylation of CTH gene (PMID 33854195)
- [azoxystrobin co-treated with 2-chloro-N-(4-chlorobiphenyl-2-yl)nicotinamide co-treated with Chlorpyrifos co-treated with Glyphosate co-treated with imidacloprid co-treated with the compound] results in increased expression of CTNNAL1 mRNA (PMID 33854195)
- [azoxystrobin co-treated with 2-chloro-N-(4-chlorobiphenyl-2-yl)nicotinamide co-treated with Chlorpyrifos co-treated with Glyphosate co-treated with imidacloprid co-treated with the compound] results in increased expression of CUX2 mRNA (PMID 33854195)
- herbimycin inhibits the reaction [the compound results in increased activity of CYP1A1 protein] (PMID 14987951)
- herbimycin inhibits the reaction [the compound results in increased expression of CYP1A1 mRNA] (PMID 14987951)
- herbimycin inhibits the reaction [the compound results in increased expression of CYP1A1 protein] (PMID 14987951)
- [azoxystrobin co-treated with 2-chloro-N-(4-chlorobiphenyl-2-yl)nicotinamide co-treated with Chlorpyrifos co-treated with Glyphosate co-treated with imidacloprid co-treated with the compound] results in decreased expression of CYP2C22 mRNA (PMID 33854195)
- [azoxystrobin co-treated with 2-chloro-N-(4-chlorobiphenyl-2-yl)nicotinamide co-treated with Chlorpyrifos co-treated with Glyphosate co-treated with imidacloprid co-treated with the compound] results in decreased expression of CYP4A1 mRNA (PMID 33854195)
- [azoxystrobin co-treated with 2-chloro-N-(4-chlorobiphenyl-2-yl)nicotinamide co-treated with Chlorpyrifos co-treated with Glyphosate co-treated with imidacloprid co-treated with the compound] results in decreased expression of CYP4F1 mRNA (PMID 33854195)
- [azoxystrobin co-treated with 2-chloro-N-(4-chlorobiphenyl-2-yl)nicotinamide co-treated with Chlorpyrifos co-treated with Glyphosate co-treated with imidacloprid co-treated with the compound] results in increased expression of CYTIP mRNA (PMID 33854195)
- [azoxystrobin co-treated with 2-chloro-N-(4-chlorobiphenyl-2-yl)nicotinamide co-treated with Chlorpyrifos co-treated with Glyphosate co-treated with imidacloprid co-treated with the compound] results in increased expression of DBP mRNA (PMID 33854195)
- [azoxystrobin co-treated with 2-chloro-N-(4-chlorobiphenyl-2-yl)nicotinamide co-treated with Chlorpyrifos co-treated with Glyphosate co-treated with imidacloprid co-treated with the compound] results in increased expression of DCLRE1C mRNA (PMID 33854195)
- [azoxystrobin co-treated with 2-chloro-N-(4-chlorobiphenyl-2-yl)nicotinamide co-treated with Chlorpyrifos co-treated with Glyphosate co-treated with imidacloprid co-treated with the compound] results in increased expression of DDX20 mRNA (PMID 33854195)
- [azoxystrobin co-treated with 2-chloro-N-(4-chlorobiphenyl-2-yl)nicotinamide co-treated with Chlorpyrifos co-treated with Glyphosate co-treated with imidacloprid co-treated with the compound] results in increased expression of DDX5 mRNA (PMID 33854195)
- [azoxystrobin co-treated with 2-chloro-N-(4-chlorobiphenyl-2-yl)nicotinamide co-treated with Chlorpyrifos co-treated with Glyphosate co-treated with imidacloprid co-treated with the compound] results in increased expression of DFFB mRNA (PMID 33854195)
- [azoxystrobin co-treated with 2-chloro-N-(4-chlorobiphenyl-2-yl)nicotinamide co-treated with Chlorpyrifos co-treated with Glyphosate co-treated with imidacloprid co-treated with the compound] results in increased methylation of DLG2 gene (PMID 33854195)
- [azoxystrobin co-treated with 2-chloro-N-(4-chlorobiphenyl-2-yl)nicotinamide co-treated with Chlorpyrifos co-treated with Glyphosate co-treated with imidacloprid co-treated with the compound] results in increased expression of DLL1 mRNA (PMID 33854195)
- [azoxystrobin co-treated with 2-chloro-N-(4-chlorobiphenyl-2-yl)nicotinamide co-treated with Chlorpyrifos co-treated with Glyphosate co-treated with imidacloprid co-treated with the compound] results in increased methylation of DMRT3 gene (PMID 33854195)
- [azoxystrobin co-treated with 2-chloro-N-(4-chlorobiphenyl-2-yl)nicotinamide co-treated with Chlorpyrifos co-treated with Glyphosate co-treated with imidacloprid co-treated with the compound] results in decreased expression of DNAJB1 mRNA (PMID 33854195)
- [azoxystrobin co-treated with 2-chloro-N-(4-chlorobiphenyl-2-yl)nicotinamide co-treated with Chlorpyrifos co-treated with Glyphosate co-treated with imidacloprid co-treated with the compound] results in decreased expression of DNAJB9 mRNA (PMID 33854195)
- [azoxystrobin co-treated with 2-chloro-N-(4-chlorobiphenyl-2-yl)nicotinamide co-treated with Chlorpyrifos co-treated with Glyphosate co-treated with imidacloprid co-treated with the compound] results in decreased expression of DPP4 mRNA (PMID 33854195)
- [azoxystrobin co-treated with 2-chloro-N-(4-chlorobiphenyl-2-yl)nicotinamide co-treated with Chlorpyrifos co-treated with Glyphosate co-treated with imidacloprid co-treated with the compound] results in increased expression of DUSP1 mRNA (PMID 33854195)
- [azoxystrobin co-treated with 2-chloro-N-(4-chlorobiphenyl-2-yl)nicotinamide co-treated with Chlorpyrifos co-treated with Glyphosate co-treated with imidacloprid co-treated with the compound] results in increased methylation of DUSP5 gene (PMID 33854195)
- [azoxystrobin co-treated with 2-chloro-N-(4-chlorobiphenyl-2-yl)nicotinamide co-treated with Chlorpyrifos co-treated with Glyphosate co-treated with imidacloprid co-treated with the compound] results in increased expression of DUSP6 mRNA (PMID 33854195)
- [azoxystrobin co-treated with 2-chloro-N-(4-chlorobiphenyl-2-yl)nicotinamide co-treated with Chlorpyrifos co-treated with Glyphosate co-treated with imidacloprid co-treated with the compound] results in increased methylation of DZIP1L gene (PMID 33854195)
- [azoxystrobin co-treated with 2-chloro-N-(4-chlorobiphenyl-2-yl)nicotinamide co-treated with Chlorpyrifos co-treated with Glyphosate co-treated with imidacloprid co-treated with the compound] results in decreased expression of EMILIN1 mRNA (PMID 33854195)
- [azoxystrobin co-treated with 2-chloro-N-(4-chlorobiphenyl-2-yl)nicotinamide co-treated with Chlorpyrifos co-treated with Glyphosate co-treated with imidacloprid co-treated with the compound] results in decreased expression of ENPP3 mRNA (PMID 33854195)
- [azoxystrobin co-treated with 2-chloro-N-(4-chlorobiphenyl-2-yl)nicotinamide co-treated with Chlorpyrifos co-treated with Glyphosate co-treated with imidacloprid co-treated with the compound] results in decreased methylation of EPB41L3 gene (PMID 33854195)
- [azoxystrobin co-treated with 2-chloro-N-(4-chlorobiphenyl-2-yl)nicotinamide co-treated with Chlorpyrifos co-treated with Glyphosate co-treated with imidacloprid co-treated with the compound] results in increased expression of EPM2AIP1 mRNA (PMID 33854195)
- [azoxystrobin co-treated with 2-chloro-N-(4-chlorobiphenyl-2-yl)nicotinamide co-treated with Chlorpyrifos co-treated with Glyphosate co-treated with imidacloprid co-treated with the compound] results in increased expression of ERF mRNA (PMID 33854195)
- [azoxystrobin co-treated with 2-chloro-N-(4-chlorobiphenyl-2-yl)nicotinamide co-treated with Chlorpyrifos co-treated with Glyphosate co-treated with imidacloprid co-treated with the compound] results in decreased expression of ESD mRNA (PMID 33854195)
- [azoxystrobin co-treated with 2-chloro-N-(4-chlorobiphenyl-2-yl)nicotinamide co-treated with Chlorpyrifos co-treated with Glyphosate co-treated with imidacloprid co-treated with the compound] results in increased expression of FAM135A mRNA (PMID 33854195)
- [azoxystrobin co-treated with 2-chloro-N-(4-chlorobiphenyl-2-yl)nicotinamide co-treated with Chlorpyrifos co-treated with Glyphosate co-treated with imidacloprid co-treated with the compound] results in increased methylation of FAM177A1 gene (PMID 33854195)
- [azoxystrobin co-treated with 2-chloro-N-(4-chlorobiphenyl-2-yl)nicotinamide co-treated with Chlorpyrifos co-treated with Glyphosate co-treated with imidacloprid co-treated with the compound] results in increased expression of FAM204A mRNA (PMID 33854195)
- [azoxystrobin co-treated with 2-chloro-N-(4-chlorobiphenyl-2-yl)nicotinamide co-treated with Chlorpyrifos co-treated with Glyphosate co-treated with imidacloprid co-treated with the compound] results in increased methylation of FAM53A gene (PMID 33854195)
- [azoxystrobin co-treated with 2-chloro-N-(4-chlorobiphenyl-2-yl)nicotinamide co-treated with Chlorpyrifos co-treated with Glyphosate co-treated with imidacloprid co-treated with the compound] results in decreased expression of FICD mRNA (PMID 33854195)
- [azoxystrobin co-treated with 2-chloro-N-(4-chlorobiphenyl-2-yl)nicotinamide co-treated with Chlorpyrifos co-treated with Glyphosate co-treated with imidacloprid co-treated with the compound] results in decreased expression of FKBP4 mRNA (PMID 33854195)
- [azoxystrobin co-treated with 2-chloro-N-(4-chlorobiphenyl-2-yl)nicotinamide co-treated with Chlorpyrifos co-treated with Glyphosate co-treated with imidacloprid co-treated with the compound] results in decreased methylation of FKBP5 gene (PMID 33854195)
- [azoxystrobin co-treated with 2-chloro-N-(4-chlorobiphenyl-2-yl)nicotinamide co-treated with Chlorpyrifos co-treated with Glyphosate co-treated with imidacloprid co-treated with the compound] results in increased expression of FMN1 mRNA (PMID 33854195)
- [azoxystrobin co-treated with 2-chloro-N-(4-chlorobiphenyl-2-yl)nicotinamide co-treated with Chlorpyrifos co-treated with Glyphosate co-treated with imidacloprid co-treated with the compound] results in increased expression of FRMD4B mRNA (PMID 33854195)
- [azoxystrobin co-treated with 2-chloro-N-(4-chlorobiphenyl-2-yl)nicotinamide co-treated with Chlorpyrifos co-treated with Glyphosate co-treated with imidacloprid co-treated with the compound] results in increased expression of FZD6 mRNA (PMID 33854195)
- [azoxystrobin co-treated with 2-chloro-N-(4-chlorobiphenyl-2-yl)nicotinamide co-treated with Chlorpyrifos co-treated with Glyphosate co-treated with imidacloprid co-treated with the compound] results in increased expression of GADD45G mRNA (PMID 33854195)
- [azoxystrobin co-treated with 2-chloro-N-(4-chlorobiphenyl-2-yl)nicotinamide co-treated with Chlorpyrifos co-treated with Glyphosate co-treated with imidacloprid co-treated with the compound] results in decreased expression of GATD3A mRNA (PMID 33854195)
- [azoxystrobin co-treated with 2-chloro-N-(4-chlorobiphenyl-2-yl)nicotinamide co-treated with Chlorpyrifos co-treated with Glyphosate co-treated with imidacloprid co-treated with the compound] results in increased expression of GDF15 mRNA (PMID 33854195)
- [azoxystrobin co-treated with 2-chloro-N-(4-chlorobiphenyl-2-yl)nicotinamide co-treated with Chlorpyrifos co-treated with Glyphosate co-treated with imidacloprid co-treated with the compound] results in increased expression of GIN1 mRNA (PMID 33854195)

Compound: Thiabendazole (MeSH D013827)
